Kynurenine metabolism after SBI
Modification of Kynurenine Pathway via Inhibition of Kynurenine Hydroxylase Attenuates Surgical Brain Injury Complications in a Male Rat Model. George Zakhary, et al. J Neurosci Res. ;98(1):155-167. PMC6854312, F1

Kynurenine metabolism after SBI. Surgical Brain Injury (SBI) induces the expression of immune-mediated cytokines which activate macrophages. The activation of macrophages stimulates synthesis of kynurenine in the brain which has target receptors in microglia and astrocytes, leading to the synthesis of QUIN and KYNA respectively. Abbreviations: SBI = Surgical Brain Injury, TRP = Tryptophan, IDO = Indoleamine 2,3 Dioxygenase, KAT II = Kynurenine Aminotransferase 2, KMO = Kynurenine 3 Monooxygenase, KYNA = Kynurenic Acid, QUIN = Quinolinic Acid.

Automatic matches of the figure's words to Homo sapiens gene names (unchecked): IDO1, TYRP1, TSTD1, AADAT, KMO
